CIRBP
Organism: Homo sapiens
Identifier: Q14011
Protein name: Cold-inducible RNA-binding protein

Regulation collected from pathway and interaction resources:
- Binding partners, no direction known: ATXN1 [HPRD, IntAct, SPIKE; PMID 16713569, 32814053]; HNRNPK [HuRI, IntAct; PMID 21516116, 22365833, 25416956, 29892012]; PRMT1 [HINT, HPRD, SPIKE; PMID 11850402, 16879614, 33961781, 16713569]; PRNP [Lit-BM-17, SPIKE; PMID 18482256]; PRNP [Lit-BM-17, SPIKE; PMID 18482256]; PSPH [HINT, SPIKE; PMID 17353931, 17145710]; RBMX [HPRD, IntAct, SPIKE; PMID 16189514, 25416956, 16713569]

Intercellular roles and location: extracellular, intracellular, ligand, secreted